Regulon: HipAB regulon
Species: Escherichia coli str. K-12 substr. MG1655
Database: Abasy Atlas

Repressed targets (5):
- mazE (b2783), MazE antitoxin of the MazF-MazE toxin-antitoxin system: strong evidence
- mazF (b2782), MazF toxin of the MazF-MazE toxin-antitoxin system that exhibits ribonuclease activity: strong evidence
- hipA (b1507), serine/threonine kinase HipA: strong evidence
- relA (b2784), GDP pyrophosphokinase/GTP pyrophosphokinase: strong evidence
- hipB (b1508), HipB: strong evidence
